A lipid-related gene of Homo sapiens (LIPID MAPS Proteome Database).

EC Number: 2.3.1.199
Catalytic Activity: A very-long-chain acyl-CoA + malonyl-CoA = CoA + a very-long-chain 3-oxoacyl-CoA + CO(2).
Function: Condensing enzyme that catalyzes the synthesis of polyunsaturated very long chain fatty acid (C20- and C22-PUFA). Acts specifically toward polyunsaturated acyl-CoA with the higher activity toward C20:4(n-6) acyl-CoA. {ECO
Pathway: Lipid metabolism; polyunsaturated fatty acid biosynthesis. {ECO
Similarity: Belongs to the ELO family.
Subcellular Location: Endoplasmic reticulum membrane ; Multi-pass membrane protein .
Tissue Specificity: Liver and testis.
Reactome pathways: alpha-linolenic acid (ALA) metabolism; Linoleic acid (LA) metabolism; Synthesis of very long-chain fatty acyl-CoAs
GO function: fatty acid elongase activity (IDA)
GO process: alpha-linolenic acid metabolic process (TAS); cellular lipid metabolic process (TAS); fatty acid elongation, polyunsaturated fatty acid (IDA); linoleic acid metabolic process (TAS); long-chain fatty-acyl-CoA biosynthetic process (TAS); small molecule metabolic process (TAS); triglyceride biosynthetic process (TAS); unsaturated fatty acid biosynthetic process (IEA); unsaturated fatty acid metabolic process (TAS); very long-chain fatty acid biosynthetic process (IDA)
GO component: endoplasmic reticulum (IDA); endoplasmic reticulum membrane (TAS); integral component of membrane (IEA)
Domains: ELO family

The entry described above is ELOVL2, ELOVL fatty acid elongase 2 (Homo sapiens).